6-hydroxymelatonin glucuronide
Azumapecten farreri, Comparative Toxicogenomics Database, MeSH C052132

Effects on cell and tissue processes:
- [sodium arsenate affects melatonin metabolic process] which results in decreased abundance of 6-hydroxymelatonin glucuronide, in Gills (PMID 36459772)
